Organism: Arabidopsis thaliana
Source: ATRM (Arabidopsis Transcriptional Regulatory Map)

Activated targets (2):
- LD (AT4G02560), Homeodomain-like superfamily protein: PMID 16899218
- FCA (AT4G16280), flowering time control protein FCA: PMID 16899218

Regulon: AGL28 regulon
Regulator gene: AT1G01530, AGAMOUS-like 28
